Key connectors of (A) T1D-bacterial infection in Wnt signaling pathway and (B) T2D-obesity in appendage morphogenesis
Revealing the Interactions Between Diabetes, Diabetes-Related Diseases, and Cancers Based on the Network Connectivity of Their Related Genes. Lijuan Zhu, et al. Front Genet. 2020;11:617136. PMC7767993, F4

Key connectors of (A) T1D-bacterial infection in Wnt signaling pathway and (B) T2D-obesity in appendage morphogenesis. We use node shape to denote key connectors: (1) square represents the key connectors; (2) circle represents diabetes and disease genes. We use fill color to denote diabetes and disease information: (1) red represents diabetes gene; (2) blue represents disease gene; and (3) yellow represents the overlapping diabetes and disease gene.

Candidate Homo sapiens genes, from OCR of the figure and alias matching: PSMB5, PSMA5, SKP1, PSMA7, HDAC2, PSMC2, RELA, PSMB4, UBA52, PSMB1, WNK1, PSMB6, PSMD11, UBB, PSMD14, YWHAG, PSMD1, SDCBP, PFN1, PSMC6, PSMD4, PSMA6, APP, HSPA8, BCL6, PSMB2, JUN, MOV10, DDX3X, PSMD8, NFKB1, PPP1CA, CLTC, ARRB1, YWHAH, PPM1A, VCP, PSAP, YWHAZ, UBC, PSMD2, SNX3, ADRM1, PSMD7, PSMA4, TUBA4A, PSMD6, EGFR, PSMA1, HSPA1A, AP2M1, PSMD3, PSMA3, PSMB3, MAPK3, TLE1, LEF1, HMGB1, MYC, NR3C1, TRIM29, SRF, FN1, EGR1, DAXX, CALM2, PRKACA, CTNNB1, TCF4, MYOD1, AKT1, CALM3, NEUROD1, LMO4
